Organism: Mus musculus
Source: MouseCyc (gene list; steps from MetaCyc)

Reactions in order:
1. 4-aminobutanoate + 2-oxoglutarate => succinate semialdehyde + L-glutamate (EC 2.6.1.19)
2. succinate semialdehyde + NADP+ + H2O => succinate + NADPH + 2 H+ (EC 1.2.1.79)
3. succinate semialdehyde + H2O + NAD+ => succinate + NADH + 2 H+ (EC 1.2.1.24)
   follows step 1

Genes (2): Abat, Aldh5a1

This is the pathway 4-aminobutyrate degradation I

Identifier: 4AMINOBUTMETAB-PWY
Synonyms: γ-amino-butyrate shunt; GABA degradation
Pathway class: 4-Aminobutanoate Degradation
Part of: superpathway of L-arginine, putrescine, and 4-aminobutanoate degradation
Sub-pathways: 4-aminobutanoate degradation II; 4-aminobutanoate degradation I
Linked pathways: succinate -> TCA cycle I (prokaryotic); 4-aminobutanoate -> putrescine degradation II -> TRANS-ENZRXN-57 -> putrescine degradation I
Expected taxonomic range: Fungi; Bacteria
